Text mining of the figure suggests these Homo sapiens genes: MAPK3, MAP2K1, RAF1, BRAF, ARAF, MAPK1, MAP2K2

Caption: A conceptual model for tumor suppressive signaling of Raf/MEK/ERK. Oncogenic alterations leading to aberrant activation of Raf/MEK/ERK can direct the pathway signaling to mediate growth arrest. Progression of tumorigenesis requires inactivation of this tumor suppressive response. In the absence of this mechanism, deregulated Raf/MEK/ERK activity is exploited to stimulate uncontrolled cell growth.
Paper: Growth arrest signaling of the Raf/MEK/ERK pathway in cancer. Jong-In Park. Front Biol (Beijing). ;9(2):95-103. PMC4079089, F1
Pathway figure: A conceptual model for tumor suppressive signaling of Raf/MEK/ERK
